Target: SLU7
Organism: Homo sapiens
Identifier: O95391
Protein name: Pre-mRNA-splicing factor SLU7

Regulation collected from pathway and interaction resources:
- ATM (Serine-protein kinase ATM) acts on SLU7 [SPIKE; PMID 20164059]
- MYC (Myc proto-oncogene protein) inhibits SLU7 [SPIKE; PMID 17093053]
- SP1 (Transcription factor Sp1) activates SLU7 [SPIKE; PMID 17804646]
- ELK1 (ETS domain-containing protein Elk-1) regulates transcription of SLU7 [DoRothEA-reviews, DoRothEA confidence A; PMID 19687146]
- Binding partners, no direction known: CCDC85B [HPRD, SPIKE; PMID 16189514]; PPIL3 [HINT, HPRD, IntAct, SPIKE; PMID 33961781, 34133714, 16189514, 22365833, 25416956]; PRPF8 [HINT, Lit-BM-17; PMID 28502770, 30705154, 30728453, 35705093, 36867703, 22365833]

Intercellular roles and location: intracellular